TLR4 signaling pathway and its relation with atherosclerosis
Toll-like receptor 4 in atherosclerosis. Hongli Li, et al. J Cell Mol Med. 2007 Jan;11(1):88-95. PMC4401222, F1

TLR4 signaling pathway and its relation with atherosclerosis. Both endogenous and exogenous ligands can activate TLR4 on cells, such as endothelial cells, vascular smooth muscle cells, adventitial fibroblasts, dendritic cells and macrophages. Activated TLR4 lead to activation of the transcription factor nuclear factor κ B-(NF-κB) or IRF3-responsive genes. Activated transcription factors mediate secretion of pro-inflammatory cytokines and chemokines and also induce expression of adhesion molecules. Ultimately, these processes might initiate or promote atherosclerotic lesions.

Text mining of the figure suggests these Homo sapiens genes: EDA, TLR4, MYD88, IRF3
